CDKN2B: innate immunity interactions
Curated in InnateDB. Organism: Homo sapiens.

CDKN2B interacts with FOXO3 (physical association; CDKN2B dna). chromatin immunoprecipitation assay, hepatocyte, hepatoma cell line, PMID 19419955
CDKN2B interacts with IKBKAP (physical association). two hybrid, PMID 16169070
CDKN2B interacts with KLF4 (physical association; CDKN2B dna). chromatin immunoprecipitation assay, epithelial cell, breast adenocarcinoma cell line, PMID 21746878
CDKN2B interacts with PBX1 (physical association; CDKN2B dna). chromatin immunoprecipitation assay, epithelial cell, breast adenocarcinoma cell line, PMID 21746878
KLF5 interacts with CDKN2B (physical association; CDKN2B dna). chromatin immunoprecipitation assay, hepatocyte, hepatoma cell line, PMID 19419955; pull down, fibroblast, kidney, PMID 19419955
SMAD4 interacts with CDKN2B (physical association; CDKN2B dna). chromatin immunoprecipitation assay, hepatocyte, hepatoma cell line, PMID 19419955